Glb1 (MGI:MGI:88151)
GO-CAM causal activity model. Organism: Mus musculus.

Annotated activities:
- Glb1 has beta-galactosidase activity [direct assay: PMID 11551927, PMID 7203014]
- Glb1 has hydrolase activity [direct assay: PMID 19710420]
Other statements:
- Glb1 (located in cytoplasm (part of epidermal cell)) [direct assay: PMID 11551927]
- Glb1 (located in cytoplasm (part of hair follicle cell)) [direct assay: PMID 11551927]
- Glb1 (located in extracellular region) [direct assay: PMID 19710420]
- Glb1 (located in lysosome) [direct assay: PMID 29514215]